Bnip3: innate immunity interactions
Curated in InnateDB. Organism: Mus musculus.

- Bcl2 interacts with Bnip3 (physical association). coimmunoprecipitation, fibroblast, embryonic fibroblast cell line, PMID 18281291; affinity chromatography technology, PMID 18281291
- RHEB interacts with Bnip3 (physical association). two hybrid, PMID 17928295
- Rheb interacts with Bnip3 (physical association). coimmunoprecipitation, liver, PMID 17928295; affinity chromatography technology, PMID 17928295